Organism: Pectobacterium carotovorum subsp. carotovorum (strain PC1)

Member: Glucans biosynthesis protein G, gene mdoG (PC1_2523), UniProt C6DKV3
  Location: Periplasm
  Function: Involved in the biosynthesis of osmoregulated periplasmic glucans (OPGs).
  Evidence for the pathway: by sequence model
Member: Glucans biosynthesis glucosyltransferase H, gene mdoH (PC1_2522), UniProt C6DKV2, EC 2.4.1.-
  Location: Cell inner membrane; Multi-pass membrane protein
  Function: Involved in the biosynthesis of osmoregulated periplasmic glucans (OPGs).
  Evidence for the pathway: by sequence model

Pathway: osmoregulated periplasmic glucan (OPG) biosynthesis (glycan metabolism) in Pectobacterium carotovorum subsp. carotovorum (strain PC1).
